MNXR186401: A-factor type gamma-butyrolactone 1'-reductase (1S-forming)

Reaction: NADP(+) + a (3R,4R)-3-[(1S)-1-hydroxyalkyl]-4-(hydroxymethyl)oxolan-2-one = NADPH + an A-factor type gamma-butyrolactone
Not balanced or not checked.
EC numbers: 1.1.1.413 (A-factor type gamma-butyrolactone 1'-reductase (1S-forming))

The same reaction in each source database:
- MetaCyc RXN-18649: a VB type gamma-butyrolactone + NADP+ <= an A-factor type gamma-butyrolactone + NADPH + H+
- ModelSEED rxn45618: NADP + Virginiae-butanolides = NADPH + H+ + A-factor-type-lactones
